H4C14 (Homo sapiens): relations recorded in PhosphoSitePlus

H4C14 has its phosphorylation controlled by PAK2 [PMID 16674116, 16807684, 17494752, 18212344, 18669648, 19690332 and 35 more]; TNK2 [PMID 17360941, 18083107, 19764811, 20068231, 20164059, 20833797 and 16 more]; TRPM6 [PMID 17644761, 28784805, 30270107].